# ditrans,polycis-Polyprenal
KEGG compound C22974

[Properties]
Formula: C20H32O(C5H8)n

[Reactions]
Polyprenol + NAD+ <=> ditrans,polycis-Polyprenal + NADH + H+ (R13402, EC 1.1.1.441)
Dolichal + NADP+ <=> ditrans,polycis-Polyprenal + NADPH + H+ (R13444, EC 1.3.1.94)

[Pathways]
N-Glycan biosynthesis (map00510)
Metabolic pathways (map01100)

[Comment]
Generic compound in reaction hierarchy

[Cross-references]
PubChem: 505028082
